Regulon: VCA0673 regulon
Species: Vibrio harveyi ATCC BAA-1116
Database: RegPrecise 3
Regulator family: LacI
Regulator locus tag: VIBHAR_04812
Regulog: VCA0673 - Vibrionales
Regulator type: Transcription factor
Regulation mode: repressor
Size: 6 genes in 3 operons
Method: comparative genomics reconstruction; positions are relative to the first gene's start codon

Regulated operons:
- VCA0673. Site: TTATGACTACGTACCTATTT at -64 (score 5.6). Genes: VCA0673 (VIBHAR_04812): Transcriptional regulator, LacI family.
- VIBHAR_04815-VCA0671-VIBHAR_04813. Sites: ACTTGAGTACGTAACCATTT at -295 (score 5.2); TAATGGGTACGCATTCATTT at -163 (score 6.3). Genes: VIBHAR_04815: MFS transporter; VCA0671 (VIBHAR_04814): hypothetical protein; VIBHAR_04813: outer membrane porin, putative.
- VIBHAR_04816-sds. Site: AAATGAATGCGTACCCATTA at -134 (score 6.3). Genes: VIBHAR_04816: sodium-solute symporter, putative; sds (VIBHAR_04817): L-serine dehydratase (EC 4.3.1.17).
